IMP biosynthesis via de novo pathway in Histophilus somni (strain 129Pt) (Haemophilus somnus)

Class: Purine metabolism

Sub-pathway: 5-formamido-1-(5-phospho-D-ribosyl)imidazole-4-carboxamide from 5-amino-1-(5-phospho-D-ribosyl)imidazole-4-carboxamide (10-formyl THF route)
Step 1 of 1: Bifunctional purine biosynthesis protein PurH, gene purH (HS_1625), UniProt Q0I557, EC 2.1.2.3, 3.5.4.10
  (6R)-10-formyltetrahydrofolate + 5-amino-1-(5-phospho-beta-D-ribosyl)imidazole-4-carboxamide = 5-formamido-1-(5-phospho-D-ribosyl)imidazole-4-carboxamide + (6S)-5,6,7,8-tetrahydrofolate [RHEA:22192]
  IMP + H2O = 5-formamido-1-(5-phospho-D-ribosyl)imidazole-4-carboxamide [RHEA:18445]
  Evidence for the pathway: by sequence model

Sub-pathway: IMP from 5-formamido-1-(5-phospho-D-ribosyl)imidazole-4-carboxamide
Step 1 of 1: Bifunctional purine biosynthesis protein PurH, gene purH (HS_1625), UniProt Q0I557, EC 2.1.2.3, 3.5.4.10
  (6R)-10-formyltetrahydrofolate + 5-amino-1-(5-phospho-beta-D-ribosyl)imidazole-4-carboxamide = 5-formamido-1-(5-phospho-D-ribosyl)imidazole-4-carboxamide + (6S)-5,6,7,8-tetrahydrofolate [RHEA:22192]
  IMP + H2O = 5-formamido-1-(5-phospho-D-ribosyl)imidazole-4-carboxamide [RHEA:18445]
  Evidence for the pathway: by sequence model

Sub-pathway: N(2)-formyl-N(1)-(5-phospho-D-ribosyl)glycinamide from N(1)-(5-phospho-D-ribosyl)glycinamide (formate route)
Step 1 of 1: Formate-dependent phosphoribosylglycinamide formyltransferase, gene purT (HS_0549), UniProt Q0I203, EC 6.3.1.21
  N(1)-(5-phospho-beta-D-ribosyl)glycinamide + formate + ATP => N(2)-formyl-N(1)-(5-phospho-beta-D-ribosyl)glycinamide + ADP + phosphate + H(+) [RHEA:24829]
  Function: Involved in the de novo purine biosynthesis. Catalyzes the transfer of formate to 5-phospho-ribosyl-glycinamide (GAR), producing 5-phospho-ribosyl-N-formylglycinamide (FGAR). Formate is provided by PurU via hydrolysis of 10-formyl-tetrahydrofolate.
  Evidence for the pathway: by sequence model

Sub-pathway: 5-amino-1-(5-phospho-D-ribosyl)imidazole from N(2)-formyl-N(1)-(5-phospho-D-ribosyl)glycinamide
Step 1 of 2: Phosphoribosylformylglycinamidine synthase, gene purL (HS_1503), UniProt Q0I5H4, EC 6.3.5.3
  N(2)-formyl-N(1)-(5-phospho-beta-D-ribosyl)glycinamide + L-glutamine + ATP + H2O = 2-formamido-N(1)-(5-O-phospho-beta-D-ribosyl)acetamidine + L-glutamate + ADP + phosphate + H(+) [RHEA:17129]
  Location: Cytoplasm
  Function: Phosphoribosylformylglycinamidine synthase involved in the purines biosynthetic pathway. Catalyzes the ATP-dependent conversion of formylglycinamide ribonucleotide (FGAR) and glutamine to yield formylglycinamidine ribonucleotide (FGAM) and glutamate.
  Evidence for the pathway: by sequence model
Step 2 of 2: Phosphoribosylformylglycinamidine cyclo-ligase, gene purM (HS_1551), UniProt Q0I5D1, EC 6.3.3.1
  2-formamido-N(1)-(5-O-phospho-beta-D-ribosyl)acetamidine + ATP = 5-amino-1-(5-phospho-beta-D-ribosyl)imidazole + ADP + phosphate + H(+) [RHEA:23032]
  Location: Cytoplasm
  Evidence for the pathway: by sequence model
